anilofos
Mus musculus, Comparative Toxicogenomics Database, MeSH C435690

Interactions in context:
- anilofos binds to and results in increased activity of NR1I2 protein (PMID 21115097)
